ZNF35
Organism: Homo sapiens
Identifier: P13682
Protein name: Zinc finger protein 35

Regulation collected from pathway and interaction resources:
- Binding partners, no direction known: MAP3K20 [HINT, HuRI; PMID 33961781]

Intercellular roles and location: intracellular